Possible Homo sapiens genes, matched automatically to the figure's text: BIRC5, DDIT3, PARP10, BAD, MYC, SP9, NFKBIA, BCL2L2, NFKB1, NFKBIB, TP53INP1, BTK, ARF5

Caption: Network of deregulated genes that were differentially expressed upon c-MYC inhibition after lomitapide treatment as determined by Ingenuity Pathway Analysis. Color code: green, downregulation; red, upregulation.
Paper: Disruption of Lipid Raft Microdomains, Regulation of CD38, TP53, and MYC Signaling, and Induction of Apoptosis by Lomitapide in Multiple Myeloma Cells. MOHAMED E. M. SAEED, et al. Cancer Genomics Proteomics. 2022 Sep-Oct;19(5):540-555. PMC9353726, F8
Pathway figure: Network of deregulated genes that were differentially expressed upon c-MYC inhibition after lomitapide treatment as determined by Ingenuity Pathway Analysis. Color code: green, downregulation; red, upregulation
